EC 3.2.1.26: beta-fructofuranosidase (BRENDA) (part 14 of 22)
Reaction: raffinose + H2O = beta-D-fructofuranose + 6-O alpha-D-galactopyranosyl-alpha-D-glucopyranose

Subunits:
- 1 * 51000, SDS-PAGE; Zymomonas mobilis [Chaouachi 2008]
- analysis of conserved notifs and segments in the secondray structure of isozyme lbbetafruct2, overview; Ipomoea batatas [Wang 2005]
- analysis of conserved notifs and segments in the secondray structure of isozyme lbbetafruct3, overview; Ipomoea batatas [Wang 2005]
- may be composed of more than one type of subunit; Neurospora crassa [Meachum 1971]
- the enzyme is bimodular with a five bladed beta-propeller catalytic domain linked to a beta-sandwich, three-dimensional structure, overview; Thermotoga maritima [Alberto 2006]
- the enzyme is highly polymorphic; Allium cepa [Benkeblia 2004]
- the intracellular enzyme exists as a monomer at pH 9.4, a dimer at pH 8.3, and an apparent octamer at pH 4.9; Saccharomyces cerevisiae [Williams 1985]
- the native extracellular enzyme is oligomeric, the native intracellular enzyme is monomeric; Saccharomyces cerevisiae [Chu 1985]
- three-dimensional structure analysis; Thermotoga maritima [Alberto 2004]
- two protein bands with MW of 19000 Da and 21000 Da are detected by SDS-PAGE; Pseudomonas fluorescens [Bugbee 1984]
- x * 100000, SDS-PAGE; Aspergillus niger [Hirayama 1989]
- x * 101000, SDS-PAGE; Wickerhamomyces anomalus [Yuivar 2017]
- x * 108000, isoenzyme P-1, SDS-PAGE; Fusarium oxysporum [Nishizawa 1980]
- x * 116000, purified glycoprotein, SDS-PAGE; Saccharomyces cerevisiae [Wang 2013a]
- x * 120000-130000, two enzyme forms, SDS-PAGE; Aspergillus niger [Nguyen 2005]
- x * 180000, SDS-PAGE; Saccharomyces cerevisiae [Babczinski 1980]
- x * 210000-270000, SDS-PAGE; Saccharomyces cerevisiae [Legler 1993]
- x * 22000 and x * 45000, acid invertase, x * 30000, alkaline invertase, SDS-PAGE; Pisum sativum [Kim 2010]
- x * 30900, calculated from amino acid sequence; Saccharomyces cerevisiae [Wang 2013a]
- x * 31300, electrospray ionization mass spectrometry; Saccharomyces cerevisiae [Wang 2013a]
- x * 45000, SDS-PAGE; Mangifera indica [Li 2017b]
- x * 46000, deglycosylated invertase INVB, SDS-PAGE; Zymomonas mobilis [Perez de los Santos 2016]
- x * 46000, native invertase INVB, SDS-PAGE; Zymomonas mobilis [Perez de los Santos 2016]
- x * 48000, invertase INVB expressed in Pichia pastoris under the control of the strong AOX1 promoter, SDS-PAGE; Zymomonas mobilis [Perez de los Santos 2016]
- x * 53000, SDS-PAGE; Triticum aestivum [Krishnan 1985]
- x * 55000, SDS-PAGE, x * 54870, MALDI-MS; uncultured bacterium [Du 2010]
- x * 57000, deglycosylated invertase INVA, SDS-PAGE; Zymomonas mobilis [Perez de los Santos 2016]
- x * 57000, native invertase INVA, SDS-PAGE; Zymomonas mobilis [Perez de los Santos 2016]
- x * 58000, SDS-PAGE; Helianthus tuberosus [Goupil 1988]
- x * 58788, MALDI-TOF of deglycosylated isoforms EINV1-EINV4. x * 104000, MALDI-TOF of isoforms EINV1, EINV3, EINV4. x * 101000, MALDI-TOF of isoform EINV2; Saccharomyces cerevisiae [Andjelkovic 2012]
- x * 59156, calculated for recombinant protein. x * 60000, SDS-PAGE; Bifidobacterium longum [Bujacz 2011]
- x * 59792, mature enzyme without signal peptide, calculated from sequence; Elsholtzia haichowensis [Liu 2015]
- x * 60000, native enzyme, SDS-PAGE; Arthrobacter globiformis [Win 2004]
- x * 60000, recombinant His-tagged enzyme, SDS-PAGE; Bifidobacterium animalis subsp. lactis [Janer 2004]
- x * 60566, calculated from amino acid sequence; Solanum lycopersicum [Tauzin 2014]
- x * 60700, purified deglycosylated protein, SDS-PAGE; Saccharomyces cerevisiae [Wang 2013a]
- x * 62000, SDS-PAGE; Portulaca oleracea [Abdou 2004]
- x * 63000, SDS-PAGE; Nicotiana tabacum [Weil 1990]
- x * 63900, calculated from amino acid sequence; Metarhizium robertsii [Liao 2013]
- x * 64000, SDS-PAGE; Solanum lycopersicum [Li 2012]
- x * 64200, isoform Cwinv-1, calculated from amino acid sequence; Agave tequilana [Cortes-Romero 2012]
- x * 65000, MALDI-TOF mass spectrometry; uncultured bacterium [Du 2013]
- x * 65000, SDS-PAGE; uncultured bacterium [Du 2013]
- x * 66000, SDS-PAGE, x * 60300, MALDI TOF-MS; Bifidobacterium adolescentis [Omori 2010]
- x * 66700, calculated from amino acid sequence; uncultured bacterium [Du 2013]
- x * 68000, invertase INVA expressed in Pichia pastoris under the control of the strong AOX1 promoter, SDS-PAGE; Zymomonas mobilis [Perez de los Santos 2016]
- x * 69000, SDS-PAGE; Pisum sativum [Kim 2011]
- x * 69114, mass spectrometry; Solanum lycopersicum [Tauzin 2014]
- x * 70000, SDS-PAGE; Corynebacterium murisepticum [Nadkarni 1993]
- x * 70000, calculated from amino acid sequence; Solanum tuberosum [Kumari 2013]
- x * 70000, deglycosylated protein, SDS-PAGE; Solanum lycopersicum [Tauzin 2014]
- x * 70400, isoform Vinv-1, calculated from amino acid sequence; Agave tequilana [Cortes-Romero 2012]
- x * 71500, isoform VINV3, calculated from amino acid sequence; Manihot esculenta [Yao 2014]
- x * 73000, mass spectrometry; Schwanniomyces occidentalis [Polo 2009]
- x * 73300, isoform VINV1, calculated from amino acid sequence; Manihot esculenta [Yao 2014]
- x * 73500, isoform VINV2, calculated from amino acid sequence; Manihot esculenta [Yao 2014]
- x * 750800, SDS-PAGE; Elsholtzia haichowensis [Liu 2015]
- x * 79000, glycoprotein, SDS-PAGE; Solanum lycopersicum [Tauzin 2014]
- x * 84000, isoenzyme P-2, SDS-PAGE; Fusarium oxysporum [Nishizawa 1980]
- x * 90000, SDS-PAGE; Elsholtzia haichowensis [Xu 2015]
- dimer (2 * 102000, S-form, SDS-PAGE); Cyberlindnera jadinii [Belcarz 2002a]
- dimer (2 * 115000, SDS-PAGE); Aspergillus japonicus, Aspergillus niger [Duan 1993, Boddy 1993]
- dimer (2 * 150000, SDS-PAGE); Cyberlindnera jadinii [Chavez 1997]
- dimer (2 * 32000, invertase 2, SDS-PAGE); Aspergillus terreus [de Almeida 2018a, de Almeida 2018b]
- dimer (2 * 41000, SDS-PAGE); Trametes sanguinea [Quiroga 1995]
- dimer (2 * 47000, SDS-PAGE); Aspergillus niger, Rhodotorula glutinis [Rubio 1995, Rubio 2002]
- dimer (2 * 64000, SDS-PAGE); Prunus persica [Moriguchi 1991]
- dimer (2 * 66000, SDS-PAGE); Aspergillus ochraceus [Ghosh 2001]
- dimer (2 * 78000, S-invertase, SDS-PAGE); Aspergillus nidulans [Chen 1996]
- dimer 2 * 210000, SDS-PAGE; Cyberlindnera jadinii [Iizuka 1979]
- heptamer (7 * 11000, gel filtration in presence of SDS); Ricinus communis [Prado 1985]
- heterodimer (1 * 46700 + 1 * 26900, SDS-PAGE); Aspergillus terreus [Giraldo 2014]
- hexamer (invertase InvA exists as a hexamer in both crystal and solution); Nostoc sp. PCC 7120 = FACHB-418 [Xie 2016]
- hexamer (or pentamer, 6 * or 5 * 205000, SDS-PAGE); Schizosaccharomyces pombe [Moreno 1990]
- homodimer (2 * 67500, gel filtration); Aspergillus ochraceus [Guimaraes 2007]
- homodimer (2 * 79000, SDS-PAGE); Aspergillus ochraceus [Guimaraes 2007]
- homodimer (2 * 82500, gel filtration); Schwanniomyces occidentalis [Alvaro-Benito 2007]
- homodimer (2 * 85000, SDS-PAGE); Schwanniomyces occidentalis [Alvaro-Benito 2007]
- homodimer (the enzyme forms homodimers in solution which are formed via the interaction of beta-sandwich domains); Bacillus licheniformis [Mera 2019]
- monomer; Nicotiana tabacum, Bombyx mori [Weil 1990, Guo 2018]
- monomer (1 * 110000, F-invertase, SDS-PAGE); Aspergillus nidulans [Chen 1996]
- monomer (1 * 210000, SDS-PAGE of extracellular enzyme); Paecilomyces variotii [Giraldo 2012]
- monomer (1 * 28000, native and subunit molecular mass almost identical on SDS-PAGE); Saccharum officinarum [Hussain 2009]
- monomer (1 * 47000, SDS-PAGE, 1 * 44298, MALDI TOF-MS); Thermotoga neapolitana [Dipasquale 2009]
- monomer (1 * 58000, SDS-PAGE); Zymomonas mobilis [Ait-Abdelkader 2000]
- monomer (1 * 59000, SDS-PAGE); Azotobacter chroococcum [De la Vega 1991]
- monomer (1 * 62500, F-form, SDS-PAGE); Cyberlindnera jadinii [Belcarz 2002a]
- monomer (1 * 66000, SDS-PAGE); Oryza sativa [Fu 2003]
- monomer (1 * 67000, isozyme IT II, SDS-PAGE); Phyllostachys edulis [Liu 2006]
- monomer (1 * 68000, recombinant His-tagged enzyme); Ipomoea batatas [Huang 2003]
- monomer (1 * 70000, SDS-PAGE); Bifidobacterium longum subsp. infantis [Warchol 2002]
- monomer (1 * 73000, SDS-PAGE); Nicotiana tabacum [Nakamura 1988]
- monomer (1 * 77500, recombinant His-tagged isozyme betafruct2, SDS-PAGE, 1 * 68200, deglycosylated recombinant His-tagged isozyme betafruct2, SDS-PAGE); Bambusa oldhamii [Hsieh 2006]
- monomer (1 * 77500, recombinant His-tagged isozyme betafruct3, SDS-PAGE, 1 * 68200, deglycosylated recombinant His-tagged isozyme betafruct3, SDS-PAGE); Bambusa oldhamii [Hsieh 2006]
- monomer (1 * 80000, isoenzyme AIV I, SDS-PAGE); Pyrus pyrifolia [Hashizume 2003]
- monomer (1 * 84000, SDS-PAGE); Aspergillus ficuum [Ettalibi 1987]
- monomer (glycosylated monomer composed of several splitting fragments that have to be tightly associated for enzyme activity to occur); Solanum lycopersicum [Reca 2008]
- octamer (8 * 57000, neutral invertase, SDS-PAGE); Daucus carota [Lee 1996]
- octamer (8 * 585000, calculated from amino acid sequence); Saccharomyces cerevisiae [Sainz-Polo 2013]
- pentamer (or hexamer, 5 * or 6 * 205000, SDS-PAGE); Schizosaccharomyces pombe [Moreno 1990]
- tetramer (4 * 126000, alkaline invertase, SDS-PAGE); Daucus carota [Lee 1996]
- tetramer (4 * 50000, isozymes SAI and CWI, SDS-PAGE); Malus domestica [Pan 2005a]
- tetramer (4 * 58000, SDS-PAGE); Glycine max [Chen 1992]
- tetramer (4 * 60000, isozyme IT I, SDS-PAGE); Phyllostachys edulis [Liu 2006]
- trimer (x * 66000 + x * 43000 + x * 40000, SDS-PAGE); Woodfordia fruticosa [Weersaooriya 2002]

Molecular weight:
- 100000 Da (gel filtration); Rhodotorula glutinis [Rubio 2002]
- 100000 Da (x * 100000, SDS-PAGE); Aspergillus niger [Hirayama 1989]
- 101000 Da (SDS-PAGE); Wickerhamomyces anomalus [Yuivar 2017]
- 101000 Da (x * 58788, MALDI-TOF of deglycosylated isoforms EINV1-EINV4. x * 104000, MALDI-TOF of isoforms EINV1, EINV3, EINV4. x * 101000, MALDI-TOF of isoform EINV2); Saccharomyces cerevisiae [Andjelkovic 2012]
- 102000 Da (2 * 102000, S-form, SDS-PAGE); Cyberlindnera jadinii [Belcarz 2002a]
- 104000 Da (x * 58788, MALDI-TOF of deglycosylated isoforms EINV1-EINV4. x * 104000, MALDI-TOF of isoforms EINV1, EINV3, EINV4. x * 101000, MALDI-TOF of isoform EINV2); Saccharomyces cerevisiae [Andjelkovic 2012]
- 1070000 Da (non-denaturing PAGE); Saccharomyces cerevisiae [Moreno 1990]
- 108000 Da (invertase II, gel filtration); Avena sativa [Pressey 1980]
- 108000 Da (x * 108000, isoenzyme P-1, SDS-PAGE); Fusarium oxysporum [Nishizawa 1980]
- 11000 Da (7 * 11000, gel filtration in presence of SDS); Ricinus communis [Prado 1985]
- 110000 Da (1 * 110000, F-invertase, SDS-PAGE); Aspergillus nidulans [Chen 1996]
- 112500 Da (pH 8.3, dimeric enzyme form, gel filtration); Saccharomyces cerevisiae [Williams 1985]
- 115000 Da (2 * 115000, SDS-PAGE); Aspergillus japonicus, Aspergillus niger [Duan 1993, Boddy 1993]
- 116000 Da; Aspergillus niger [Nadeem 2015]
- 116000 Da (invertase IIa, gel filtration); Hordeum vulgare [Obenland 1993]
- 116000 Da (x * 116000, purified glycoprotein, SDS-PAGE); Saccharomyces cerevisiae [Wang 2013a]
- 120000 Da (gel filtration); Prunus persica [Moriguchi 1991]
- 120000-130000 Da; Aspergillus niger [Nadeem 2015]
- 125000 Da; Escherichia coli [Nadeem 2015]
- 126000 Da (4 * 126000, alkaline invertase, SDS-PAGE); Daucus carota [Lee 1996]
- 130000 Da (gel filtration); Saccharomyces cerevisiae, Aspergillus ochraceus [Gascon 1968a, Ghosh 2001]
- 13500 Da; Termitomyces clypeatus [Nadeem 2015]
- 135000 Da; Aspergillus ochraceus [Nadeem 2015]
- 135000 Da (gel filtration); Aspergillus ochraceus [Guimaraes 2007]
- 135000 Da (intracellular enzyme); Saccharomyces cerevisiae [Gascon 1968b]
- 136000 Da; Aspergillus phoenicis, Aspergillus parasiticus [Nadeem 2015]
- 140000 Da (non-denaturing PAGE); Mangifera indica [Li 2017b]
- 150000 Da; Cyberlindnera jadinii, Aspergillus nidulans [Nadeem 2015]
- 150000 Da (2 * 150000, SDS-PAGE); Cyberlindnera jadinii [Chavez 1997]
- 155000 Da (invertase IIb, gel filtration); Hordeum vulgare [Obenland 1993]
- 158000 Da (4°C, isoenzyme P-2, gel filtration); Fusarium oxysporum [Nishizawa 1980]
- 158000 Da (gel filtration); Triticum aestivum [Krishnan 1985]
- 160000 Da; Phaffia rhodozyma [Nadeem 2015]
- 160000 Da (SDS-PAGE and amino acid sequencing); Phaffia rhodozyma [Linde 2009]
- 165000 Da (gel filtration); Schwanniomyces occidentalis [Alvaro-Benito 2007]
- 170000 Da (enzyme expressed in Pichia pastoris, gel filtration); Saccharomyces cerevisiae [Acosta 2000]
- 180000 Da (x * 180000, SDS-PAGE); Saccharomyces cerevisiae [Babczinski 1980]
- 185000 Da (S-invertase, non-denaturing PAGE); Aspergillus nidulans [Chen 1996]
- 190000 Da (enzyme expressed in Hansenula polymorpha, gel filtration); Saccharomyces cerevisiae [Acosta 2000]
- 200000 Da (smear band in activity-stained gel, probably the about 270 kDa glycosylated functional active homodimer); Phaffia rhodozyma [Linde 2009]
- 205000 Da (or hexamer, 5 * or 6 * 205000, SDS-PAGE); Schizosaccharomyces pombe [Moreno 1990]
- 205000 Da (or pentamer, 6 * or 5 * 205000, SDS-PAGE); Schizosaccharomyces pombe [Moreno 1990]
- 210000 2 * 210000, SDS-PAGE; Cyberlindnera jadinii [Iizuka 1979]
- 210000 Da (1 * 210000, SDS-PAGE of extracellular enzyme); Paecilomyces variotii [Giraldo 2012]
- 210000 Da (equilibrium sedimentation centrifugation); Neurospora crassa [Meachum 1971]
- 216000 Da (deglycosylated enzyme, gel filtration); Aureobasidium sp. [Hayashi 1992]
- 22000 Da (x * 22000 and x * 45000, acid invertase, x * 30000, alkaline invertase, SDS-PAGE); Pisum sativum [Kim 2010]
- 220000 Da (gel filtration); Athelia rolfsii [Sato 1976]
- 220000 Da (isozymes SAI and CWI); Malus domestica [Pan 2005a]
- 224000 Da (25°C, isoenzyme P-1, gel filtration); Fusarium oxysporum [Nishizawa 1980]
- 225000-250000 Da (non-denaturing PAGE); Aspergillus niger [Boddy 1993]
- 23000-26000 Da; Bacillus cereus [Lincoln 2017, Nadeem 2015]
- 236000 Da (gel filtration); Aspergillus japonicus [Duan 1993]
- 240000 Da (gel filtration); Glycine max [Chen 1992]
- 240000 Da (isozyme IT I, gel filtration); Phyllostachys edulis [Liu 2006]
- 266000 Da (4°C, isoenzyme P-2, gel filtration); Fusarium oxysporum [Nishizawa 1980]
- 26900 Da (1 * 46700 + 1 * 26900, SDS-PAGE); Aspergillus terreus [Giraldo 2014]
- 270000 Da (equilibrium sedimentation); Saccharomyces cerevisiae [Neumann 1967]
- 270000 Da (extracellular enzyme, gel filtration); Saccharomyces cerevisiae [Gascon 1968b]
- 270000 Da (gel filtration); Saccharomyces cerevisiae [Khandekar 2014]
- 28000 Da (SDS-PAGE); Saccharum officinarum [Hussain 2009]
- 28000 Da (gel filtration); Beta vulgaris [Masuda 1980]
- 280000 Da (S-form, nondenaturing PAGE); Cyberlindnera jadinii [Belcarz 2002a]
- 280000 Da (gel filtration); Beta vulgaris, Woodfordia fruticosa [Masuda 1987, Weersaooriya 2002]
- 295000 Da (4°C, isonenzyme P-1, gel filtration); Fusarium oxysporum [Nishizawa 1980]
- 30000 Da (x * 22000 and x * 45000, acid invertase, x * 30000, alkaline invertase, SDS-PAGE); Pisum sativum [Kim 2010]
- 300000 Da (gel filtration); Cyberlindnera jadinii [Iizuka 1974]
- 300000 Da (non-denaturing PAGE); Cyberlindnera jadinii [Chavez 1997]
- 300000 gel filtration; Cyberlindnera jadinii [Iizuka 1979]
- 30900 Da (x * 30900, calculated from amino acid sequence); Saccharomyces cerevisiae [Wang 2013a]
- 31300 Da (x * 31300, electrospray ionization mass spectrometry); Saccharomyces cerevisiae [Wang 2013a]
- 318000 Da; Aureobasidium sp. [Nadeem 2015]
- 340000 Da; Aspergillus niger [Nadeem 2015]
- 340000 Da (gel filtration); Aspergillus niger [Hirayama 1989]
- 346000 Da (native enzyme, gel filtration); Aureobasidium sp. [Hayashi 1992]
- 35400 Da (gel filtration); Pseudomonas fluorescens [Bugbee 1984]
- 37000 Da (gel filtration); Clostridium perfringens [Ishimoto 1997]
- 380000 Da (acid invertase, gel filtration); Saccharum officinarum [del Rosario 1977]
- 40000 Da (x * 66000 + x * 43000 + x * 40000, SDS-PAGE); Woodfordia fruticosa [Weersaooriya 2002]
- 409000 Da (pH 4.9, tetrameric enzyme form, gel filtration); Saccharomyces cerevisiae [Williams 1985]
- 41000 Da (2 * 41000, SDS-PAGE); Trametes sanguinea [Quiroga 1995]
- 428000 Da (gel filtration); Saccharomyces cerevisiae [Sainz-Polo 2013]

References:
[Duan 1993] Duan, K.J.; Sheu, D.C.; Chen, J.S. Purification and characterization of beta-fructofuranosidase from Aspergillus japonicus TIT-KJ1 (1993), Biosci. Biotechnol. Biochem., 57, 1811-1815.
[Neumann 1967] Neumann, N.P.; Lampen, J.O. Purification and properties of yeast invertase (1967), Biochemistry, 6, 468-475.
[Ishimoto 1997] Ishimoto, M.; Nakamura, A. Purification and properties of beta-fructofuranosidase from Clostridium perfringens (1997), Biosci. Biotechnol. Biochem., 61, 599-603.
[Hirayama 1989] Hirayama, M.; Sumi, N.; Hidaka, H. Purification and properties of a fructooligosacharide-producing beta-fructofuranosidase from Aspergillus niger ATCC 20611 (1989), Agric. Biol. Chem., 53, 667-673.
[Meachum 1971] Meachum, Z.D.; Colvin, H.R.; Braymer, H.D. Chemical and physical studies of Neurospora crassa invertase. Molecular weight, amino acid and carbohydrate composition, and quaternary structure (1971), Biochemistry, 10, 326-332.
[Gascon 1968a] Gascon, S.; Lampen, J.O. Purification of the internal invertase of yeast (1968), J. Biol. Chem., 243, 1567-1572.
[Gascon 1968b] Gascon, S.; Neumann, N.P.; Lampen, J.O. Comparative study of the properties of the purified internal and external invertases from yeast (1968), J. Biol. Chem., 243, 1573-1577.
[Boddy 1993] Boddy, L.M.; Berges, T.; Barreau, C.; Vainstein, M.H.; Dobson, M.J.; Ballance, D.J.; Peberdy, J.F. Purification and characterization of an Aspergillus niger invertase and its DNA sequence (1993), Curr. Genet., 24, 60-66.
[Goupil 1988] Goupil, P.; Croisille, Y.; Croisille, F.; Ledoigt, G. Jerusalem artichoke invertases - immunocharacterization of a soluble form and its putative precursor (1988), Plant Sci., 54, 45-54.
[Masuda 1987] Masuda, H.; Takahashi, T.; Sugawara, S. The occurence and properties of alkaline invertase in mature roots of sugar beets (1987), Agric. Biol. Chem., 51, 2309-2314.
[Ettalibi 1987] Ettalibi, M.; Baratti, J.C. Purification, properties and comparison of invertase, exoinulinase and endoinulinase of Aspergillus ficuum (1987), Appl. Microbiol. Biotechnol., 26, 13-20.
[Williams 1985] Williams, R.S.; Trumbly, R.J.; MacColl, R.; Trimble, R.B.; Maley, F. Comparative properties of amplified external and internal invertase from the yeast SUC2 gene (1985), J. Biol. Chem., 260, 13334-13341.
[Chu 1985] Chu, F.K.; Takase, K.; Guarino, D.; Maley, F. Diverse properties of external and internal forms of yeast invertase derived from the same gene (1985), Biochemistry, 24, 6125-6132.
[Krishnan 1985] Krishnan, H.B.; Blanchette, J.T.; Okita, T.W. Wheat invertases. Characterization of cell wall-bound and soluble forms (1985), Plant Physiol., 78, 241-245.
[Masuda 1980] Masuda, H.; Sugawara, S. Purification and some properties of cell wall-bound invertases from sugar beet seedlings and aged slices of mature roots (1980), Plant Physiol., 66, 93-96.
[Babczinski 1980] Babczinski, P. Partial purification, characterization and localization of the membrane-associated invertase of yeast (1980), Biochim. Biophys. Acta, 614, 121-133.
[Nishizawa 1980] Nishizawa, M.; Maruyama, Y.; Nakamura, M. Purification and characterization of invertase isoenzymes from Fusarium oxysporum (1980), Agric. Biol. Chem., 44, 489-498.
[del Rosario 1977] del Rosario, E.J.; Santisopasri, V. Characterization and inhibition of invertases in sugar cane juice (1977), Phytochemistry, 16, 443-445.
[Sato 1976] Sato, M.; Kaji, A. An acid- and heat-stable beta-fructofuranosidase from Corticium rolfsii (1976), Agric. Biol. Chem., 40, 2107-2108.
[Iizuka 1974] Iizuka, M.; Tsuji, Y.; Yamamoto, T. Some physocochemical properties of invertase of Candida utilis (1974), Agric. Biol. Chem., 38, 213-215.
[Nakamura 1988] Nakamura, M.; Hagimori, M.; Matsumoto, T. Purification and characterization of acid invertase from cultured tobacco cells (1988), Agric. Biol. Chem., 52, 3157-3158.
[Prado 1985] Prado, F.E.; Vattuone, M.A.; Fleischmacher, O.L.; Sampietro, A.R. Purification and characterization of Ricinus communis invertase (1985), J. Biol. Chem., 260, 4952-4957.
[Bugbee 1984] Bugbee, W.M. Partial purification and properties of an invertase from Pseudomonas fluorescens (1984), Can. J. Microbiol., 30, 1326-1329.
[Pressey 1980] Pressey, R.; Avants, J.K. Invertases in oat seedlings (1980), Plant Physiol., 65, 135-140.
[Iizuka 1979] Iizuka, M.; Yamamoto, T. Chemical physicochemical properties of invertase of Candida utilis (1979), Agric. Biol. Chem., 43, 217-222.
[Moreno 1990] Moreno, S.; Sanchez, Y.; Rodriguez, L. Purification and characterization of the invertase from Schizosaccharomyces pombe (1990), Biochem. J., 267, 697-702.
[Chen 1996] Chen, J.; Saxton, J.; Hemming, F.W.; Peberdy, J.F. Purification and partial characterization of the high and low molecular weight (S- and F-form) of invertase secreted by Aspergillus nidulans (1996), Biochim. Biophys. Acta, 1296, 207-218.
[Quiroga 1995] Quiroga, E.N.; Vattuone, M.A.; Sampietro, A.R. Purification and characterization of the invertase from Pycnoporus sanguineus (1995), Biochim. Biophys. Acta, 1251, 75-80.
[Chavez 1997] Chavez, F.P.; Rodriguez, L.; Diaz, J.; Delgado, J.M.; Cremata, J.A. Purification and characterization of an invertase from Candida utilis: comparison with natural and recombinant yeast invertases (1997), J. Biotechnol., 53, 67-74.
[Lee 1996] Lee, H.S.; Sturm, A. Purification and characterization of neutral and alkaline invertase from carrot (1996), Plant Physiol., 112, 1513-1522.
[Moriguchi 1991] Moriguchi, T.; Sanada, T.; Yamaki, S. Properties of acid invertase purified from peach fruits (1991), Phytochemistry, 30, 95-97.
[Legler 1993] Legler, G.; Korth, A.; Berger, A.; Ekhart, C.; Gradnig, G.; Stutz, A.E. 2,5-Dideoxy-2,5-imino-D-mannitol and -D-glucitol. Two-step bio-organic syntheses from 5-azido-5-deoxy-D-glucofuranose and -L-idofuranose; evaluation as glucosidase inhibitors and application in affinity purification and characterisation of invertase from yeast (1993), Carbohydr. Res., 250, 67-77.
[Weil 1990] Weil, M.; Rausch, T. Cell wall invertase in tobacco crown gall cells. Enzyme properties and regulation by auxin (1990), Plant Physiol., 94, 1575-1581.
[Obenland 1993] Obenland, D.M.; Simmen, U.; Boller, T.; Wiemken, A. Purification and characterization of three soluble invertases from barley (Hordeum vulgare L.) leaves (1993), Plant Physiol., 101, 1331-1339.
[Hayashi 1992] Hayashi, S.; Shimokawa, Y.; Tubouchi, M.; Takasaki, Y.; Imada, K. Properties of the deglycosylated beta-fructofuranosidase P-2 from Aureobasidium sp. ATCC 20524 (1992), J. Ind. Microbiol., 10, 191-194.
[Chen 1992] Chen, J.Q.; Black, C.C. Biochemical and immunological properties of alkaline invertase isolated from sprouting soybean hypocotyls (1992), Arch. Biochem. Biophys., 295, 61-69.
[De la Vega 1991] De la Vega, M.G.; Cejudo, F.J.; Paneque, A. Purification and properties of an extracellular invertase from Azotobacter chroococcum (1991), Enzyme Microb. Technol., 13, 267-271.
[Nadkarni 1993] Nadkarni, M.A.; Pandey, V.N.; Pradhan, D.S. An invertase with unusual properties secreted by sucrose-grown cells of Corynebacterium murisepticum (1993), Indian J. Biochem. Biophys., 30, 156-159.
[Rubio 1995] Rubio, M.C.; Maldonado, M.C. Purification and characterization of invertase from Aspergillus niger (1995), Curr. Microbiol., 31, 80-83.
[Belcarz 2002a] Belcarz, A.; Ginalska, G.; Lobarzewski, J.; Penel, C. The novel non-glycosylated invertase from Candida utilis (the properties and the conditions of production and purification) (2002), Biochim. Biophys. Acta, 1594, 40-53.
[Acosta 2000] Acosta, N.; Beldarrain, A.; Rodriguez, L.; Alonso, Y. Characterization of recombinant invertase expressed in methylotrophic yeasts (2000), Biotechnol. Appl. Biochem., 32, 179-187.
[Ait-Abdelkader 2000] Ait-Abdelkader, N.; De Caro, A.; Guzzo, J.; Michel, G.P.F.; Baratti, J.C. The intracellular sucrase (SacA) of Zymomonas mobilis is not involved in sucrose assimilation (2000), Biotechnol. Lett., 22, 461-467.
[Fu 2003] Fu, R.H.; Wang, Y.L.; Sung, H.Y. Cloning, characterization and functional expression of a new beta-D-fructofuranosidase (Osbetafruct2) cDNA from Oryza sativa (2003), Biotechnol. Lett., 25, 455-459.
[Ghosh 2001] Ghosh, K.; Dhar, A.; Samanta, T.B. Purification and characterization of an invertase produced by Aspergillus ochraceus TS (2001), Indian J. Biochem. Biophys., 38, 180-185.
[Weersaooriya 2002] Weersaooriya, M.K.B.; Yatawara, H.P. Purification and properties of invertase from the flowers of Woodfordia fruticosa (2002), Indian J. Biochem. Biophys., 39, 347-350.
[Huang 2003] Huang, W.C.; Wang, A.Y.; Wang, L.T.; Sung, H.Y. Expression and characterization of sweet potato invertase in Pichia pastoris (2003), J. Agric. Food Chem., 51, 1494-1499.
[Warchol 2002] Warchol, M.; Perrin, S.; Grill, J.P.; Schneider, F. Characterization of a purified beta-fructofuranosidase from Bifidobacterium infantis ATCC 15697 (2002), Lett. Appl. Microbiol., 35, 462-467.
[Rubio 2002] Rubio, M.C.; Runco, R.; Navarro, A.R. Invertase from a strain of Rhodotorula glutinis (2002), Phytochemistry, 61, 605-609.
[Hashizume 2003] Hashizume, H.; Tanase, K.; Shiratake, K.; Mori, H.; Yamaki, S. Purification and characterization of two soluble acid invertase isozymes from Japanese pear fruit (2003), Phytochemistry, 63, 125-129.
[Alberto 2006] Alberto, F.; Jordi, E.; Henrissat, B.; Czjzek, M. Crystal structure of inactivated Thermotoga maritima invertase in complex with the trisaccharide substrate raffinose (2006), Biochem. J., 395, 457-462.
[Win 2004] Win, T.T.; Isono, N.; Kusnadi, Y.; Watanabe, K.; Obae, K.; Ito, H.; Matsui, H. Enzymatic synthesis of two novel non-reducing oligosaccharides using transfructosylation activity with beta-fructofuranosidase from Arthrobacter globiformis (2004), Biotechnol. Lett., 26, 499-503.
[Abdou 2004] Abdou, H.M. Purification and properties of invertase from Portulaca oleracea plant (2004), Egypt. J. Biotechnol., 16, 317-330.
[Liu 2006] Liu, C.; Huang, L.; Chang, C.; Sung, H. Purification and characterization of soluble invertases from suspension-cultured bamboo (Bambusa edulis) cells (2006), Food Chem., 96, 621-631.
[Benkeblia 2004] Benkeblia, N.; Onodera, S.; Yoshihira, T.; Kosaka, S.; Shiomi, N. Effect of temperature on soluble invertase activity, and glucose, fructose and sucrose status of onion bulbs (Allium cepa) in store (2004), Int. J. Food Sci. Nutr., 55, 325-331.
[Wang 2005] Wang, L.T.; Wang, A.Y.; Hsieh, C.W.; Chen, C.Y.; Sung, H.Y. Vacuolar invertases in sweet potato: molecular cloning, characterization, and analysis of gene expression (2005), J. Agric. Food Chem., 53, 3672-3678.
[Hsieh 2006] Hsieh, C.W.; Liu, L.K.; Yeh, S.H.; Chen, C.F.; Lin, H.I.; Sung, H.Y.; Wang, A.Y. Molecular cloning and functional identification of invertase isozymes from green bamboo Bambusa oldhamii (2006), J. Agric. Food Chem., 54, 3101-3107.
[Alberto 2004] Alberto, F.; Bignon, C.; Sulzenbacher, G.; Henrissat, B.; Czjzek, M. The three-dimensional structure of invertase (beta-fructosidase) from Thermotoga maritima reveals a bimodular arrangement and an evolutionary relationship between retaining and inverting glycosidases (2004), J. Biol. Chem., 279, 18903-18910.
[Pan 2005a] Pan, Q.; Zou, K.; Peng, C.; Wang, X.; Zhang, D. Purification, biochemical and immunological characterization of acid invertases from apple fruit (2005), J. Integr. Plant Biol., 47, 50-59.
[Nguyen 2005] Nguyen, Q.D.; Rezessy-Szabo, J.M.; Bhat, M.K.; Hoschke, A. Purification and some properties of beta-fructofuranosidase from Aspergillus niger IMI 303386 (2005), Process Biochem., 40, 2461-2466.
[Janer 2004] Janer, C.; Rohr, L.M.; Pelaez, C.; Laloi, M.; Cleusix, V.; Requena, T.; Meile, L. Hydrolysis of oligofructoses by the recombinant beta-fructofuranosidase from Bifidobacterium lactis (2004), Syst. Appl. Microbiol., 27, 279-285.
[Guimaraes 2007] Guimaraes, L.H.; Terenzi, H.F.; Polizeli, M.d.; Jorge, J.A. Production and characterization of a thermostable extracellular beta-D-fructofuranosidase produced by Aspergillus ochraceus with agroindustrial residues as carbon sources (2007), Enzyme Microb. Technol., 42, 52-57.
[Alvaro-Benito 2007] Alvaro-Benito, M.; de Abreu, M.; Fernandez-Arrojo, L.; Plou, F.J.; Jimenez-Barbero, J.; Ballesteros, A.; Polaina, J.; Fernandez-Lobato, M. Characterization of a beta-fructofuranosidase from Schwanniomyces occidentalis with transfructosylating activity yielding the prebiotic 6-kestose (2007), J. Biotechnol., 132, 75-81.
[Linde 2009] Linde, D.; Macias, I.; Fernandez-Arrojo, L.; Plou, F.J.; Jimenez, A.; Fernandez-Lobato, M. Molecular and biochemical characterization of a beta-fructofuranosidase from Xanthophyllomyces dendrorhous (2009), Appl. Environ. Microbiol., 75, 1065-1073.
[Reca 2008] Reca, I.B.; Brutus, A.; DAvino, R.; Villard, C.; Bellincampi, D.; Giardina, T. Molecular cloning, expression and characterization of a novel apoplastic invertase inhibitor from tomato (Solanum lycopersicum) and its use to purify a vacuolar invertase (2008), Biochimie, 90, 1611-1623.
[Chaouachi 2008] Chaouachi, M.; El Malki, R.; Berard, A.; Romaniuk, M.; Laval, V.; Brunel, D.; Bertheau, Y. Development of a real-time PCR method for the differential detection and quantification of four solanaceae in GMO analysis: potato (Solanum tuberosum), tomato (Solanum lycopersicum), eggplant (Solanum melongena), and pepper (Capsicum annuum) (2008), J. Agric. Food Chem., 56, 1818-1828.
[Hussain 2009] Hussain, A.; Rashid, M.H.; Perveen, R.; Ashraf, M. Purification, kinetic and thermodynamic characterization of soluble acid invertase from sugarcane (Saccharum officinarum L.) (2009), Plant Physiol. Biochem., 47, 188-194.
[Polo 2009] Polo, A.; Alvaro-Benito, M.; Fernandez-Lobato, M.; Sanz-Aparicio, J. Crystallization and preliminary X-ray diffraction analysis of the fructofuranosidase from Schwanniomyces occidentalis (2009), Acta Crystallogr. Sect. F, 65, 1162-1165.
[Omori 2010] Omori, T.; Ueno, K.; Muramatsu, K.; Kikuchi, M.; Onodera, S.; Shiomi, N. Characterization of recombinant beta-fructofuranosidase from Bifidobacterium adolescentis G1 (2010), Chem. Cent. J., 4, 09.
[Dipasquale 2009] Dipasquale, L.; Gambacorta, A.; Siciliano, R.A.; Mazzeo, M.F.; Lama, L. Purification and biochemical characterization of a native invertase from the hydrogen-producing Thermotoga neapolitana (DSM 4359) (2009), Extremophiles, 13, 345-354.
[Andjelkovic 2012] Andjelkovic, U.; Theisgen, S.; Scheidt, H.A.; Petkovic, M.; Huster, D.; Vujcic, Z. The thermal stability of the external invertase isoforms from Saccharomyces cerevisiae correlates with the surface charge density (2012), Biochimie, 94, 510-515.
[Bujacz 2011] Bujacz, A.; Jedrzejczak-Krzepkowska, M.; Bielecki, S.; Redzynia, I.; Bujacz, G. Crystal structures of the apo form of beta-fructofuranosidase from Bifidobacterium longum and its complex with fructose (2011), FEBS J., 278, 1728-1744.
[Kim 2011] Kim, D.; Lee, G.; Chang, M.; Park, J.; Chung, Y.; Lee, S.; Lee, T.K. Purification and biochemical characterization of insoluble acid invertase (INAC-INV) from pea seedlings (2011), J. Agric. Food Chem., 59, 11228-11233.
[Kim 2010] Kim, D.; Park, S.Y.; Chung, Y.; Park, J.; Lee, S.; Lee, T.K. Biochemical characterization of soluble acid and alkaline invertases from shoots of etiolated pea seedlings (2010), J. Integr. Plant Biol., 52, 536-548.
[Du 2010] Du, L.; Pang, H.; Hu, Y.; Wei, Y.; Huang, R. Expression and characterization in E. coli of a neutral invertase from a metagenomic library (2010), World J. Microbiol. Biotechnol., 26, 419-428.
[Giraldo 2012] Giraldo, M.; da Silva, T.; Salvato, F.; Terenzi, H.; Jorge, J.; Guimaraes, L. Thermostable invertases from Paecylomyces variotii produced under submerged and solid-state fermentation using agroindustrial residues (2012), World J. Microbiol. Biotechnol., 28, 463.
[Cortes-Romero 2012] Cortes-Romero, C.; Martinez-Hernandez, A.; Mellado-Mojica, E.; Lopez, M.G.; Simpson, J. Molecular and functional characterization of novel fructosyltransferases and invertases from Agave tequilana (2012), PLoS ONE, 7, e35878.
[Kumari 2013] Kumari, V.; Das, N. Vacuolar invertases in potato (Solanum tuberosum L.): Molecular cloning, characterization, sequence comparison, and analysis of gene expression in the cultivars (2013), Acta Physiol. Plant., 35, 2055-2068.
[Wang 2013a] Wang, S.A.; Li, F.L. Invertase SUC2 Is the key hydrolase for inulin degradation in Saccharomyces cerevisiae (2013), Appl. Environ. Microbiol., 79, 403-406.
[Tauzin 2014] Tauzin, A.S.; Sulzenbacher, G.; Lafond, M.; Desseaux, V.; Reca, I.B.; Perrier, J.; Bellincampi, D.; Fourquet, P.; Leveque, C.; Giardina, T. Functional characterization of a vacuolar invertase from Solanum lycopersicum: post-translational regulation by N-glycosylation and a proteinaceous inhibitor (2014), Biochimie, 101, 39-49.
[Khandekar 2014] Khandekar, D.C.; Palai, T.; Agarwal, A.; Bhattacharya, P.K. Kinetics of sucrose conversion to fructo-oligosaccharides using enzyme (invertase) under free condition (2014), Bioprocess Biosyst. Eng., 37, 2529-2537.
[Sainz-Polo 2013] Sainz-Polo, M.A.; Ramirez-Escudero, M.; Lafraya, A.; Gonzalez, B.; Marin-Navarro, J.; Polaina, J.; Sanz-Aparicio, J. Three-dimensional structure of Saccharomyces invertase: role of a non-catalytic domain in oligomerization and substrate specificity (2013), J. Biol. Chem., 288, 9755-9766.
[Li 2012] Li, Z.; Palmer, W.; Martin, A.; Wang, R.; Rainsford, F.; Jin, Y.; Patrick, J.; Yang, Y.; Ruan, Y. High invertase activity in tomato reproductive organs correlates with enhanced sucrose import into, and heat tolerance of, young fruit (2012), J. Exp. Bot., 63, 1155-1166.
[Yao 2014] Yao, Y.; Wu, X.H.; Geng, M.T.; Li, R.M.; Liu, J.; Hu, X.W.; Guo, J.C. Cloning, 3D modeling and expression analysis of three vacuolar invertase genes from cassava (Manihot esculenta Crantz) (2014), Molecules, 19, 6228-6245.
[Du 2013] Du, L.; Pang, H.; Wang, Z.; Lu, J.; Wei, Y.; Huang, R. Characterization of an invertase with pH tolerance and truncation of its N-terminal to shift optimum activity toward neutral pH (2013), PLoS ONE, 8, e62306.
[Liao 2013] Liao, X.; Fang, W.; Lin, L.; Lu, H.L.; St Leger, R.J. Metarhizium robertsii produces an extracellular invertase (MrINV) that plays a pivotal role in rhizospheric interactions and root colonization (2013), PLoS ONE, 8, e78118.
[Giraldo 2014] Giraldo, M.A.; Goncalves, H.B.; Furriel, R.d.o.s..P.; Jorge, J.A.; Guimaraes, L.H. Characterization of the co-purified invertase and beta-glucosidase of a multifunctional extract from Aspergillus terreus (2014), World J. Microbiol. Biotechnol., 30, 1501-1510.
[Mera 2019] Mera, A.; de Lima, M.Z.T.; Bernardes, A.; Garcia, W.; Muniz, J.R.C. Low-resolution structure, oligomerization and its role on the enzymatic activity of a sucrose-6-phosphate hydrolase from Bacillus licheniformis (2019), Amino Acids, 51, 599-610 .
[Liu 2015] Liu, C.; Xu, Z.; Cai, S.; Zhang, L.; Xiong, Z. cDNA cloning, heterologous expression and characterization of a cell wall invertase from copper tolerant population of Elsholtzia haichowensis (2015), Biologia, 70, 1063-1069 .
[Perez de los Santos 2016] Perez de los Santos, A.I.; Cayetano-Cruz, M.; Gutierrez-Anton, M.; Santiago-Hernandez, A.; Plascencia-Espinosa, M.; Farres, A.; Hidalgo-Lara, M.E. Improvement of catalytical properties of two invertases highly tolerant to sucrose after expression in Pichia pastoris. Effect of glycosylation on enzyme properties (2016), Enzyme Microb. Technol., 83, 48-56 .
[Yuivar 2017] Yuivar, Y.; Barahona, S.; Alcaino, J.; Cifuentes, V.; Baeza, M. Biochemical and thermodynamical characterization of glucose oxidase, invertase, and alkaline phosphatase secreted by antarctic yeasts (2017), Front. Mol. Biosci., 4, 86 .
[Guo 2018] Guo, P.C.; Wang, Q.; Wang, Z.; Dong, Z.; He, H.; Zhao, P. Biochemical characterization and functional analysis of invertase Bmsuc1 from silkworm, Bombyx mori (2018), Int. J. Biol. Macromol., 107, 2334-2341 .
[Li 2017b] Li, R.; Li, J.; Liao, X.; Wang, Y. Purification and characterisation of soluble acid invertase from mango fruits (2017), Int. J. Food Sci. Technol., 52, 906-915 .
[Lincoln 2017] Lincoln, L.; More, S.S. Bacterial invertases Occurrence, production, biochemical characterization, and significance of transfructosylation (2017), J. Basic Microbiol., 57, 803-813 .
[Xie 2016] Xie, J.; Cai, K.; Hu, H.X.; Jiang, Y.L.; Yang, F.; Hu, P.F.; Cao, D.D.; Li, W.F.; Chen, Y.; Zhou, C.Z. Structural analysis of the catalytic mechanism and substrate specificity of Anabaena akaline invertase InvA reveals a novel glucosidase (2016), J. Biol. Chem., 291, 25667-25677 .
[de Almeida 2018a] de Almeida, M.; Guimaraes, V.; Falkoski, D.; de Camargo, B.; Fontes-Santana, G.; Maitan-Alfenas, G.; de Rezende, S. Purification and characterization of an invertase and a transfructosylase from Aspergillus terreus (2018), J. Food Biochem., 42, e12551.
[Xu 2015] Xu, Z.; Liu, C.; Cai, S.; Zhang, L.; Xiong, Z. Heterologous expression and comparative characterization of vacuolar invertases from Cu-tolerant and non-tolerant populations of Elsholtzia haichowensis (2015), Plant Cell Rep., 34, 1781-1790 .
[Nadeem 2015] Nadeem, H.; Rashid, M.; Siddique, M.; Azeem, F.; Muzammil, S.; Javed, M.; Ali, M.; Rasul, I.; Riaz, M. Microbial invertases A review on kinetics, thermodynamics, physiochemical properties (2015), Process Biochem., 50, 1202-1210 .
[de Almeida 2018b] de Almeida, M.; Guimaraes, V.; Falkoski, D.; de Camargo, B.; Fontes-Santana, G.; Maitan-Alfenas, G.; de Rezende, S. Purification and characterization of an invertase and a transfructosylase from Aspergillus terreus (2018), J. Food Biochem., 42, e12551 .